Reaction: NADH (MNXM10) + 6-phospho-D-glucono-1,5-lactone (MNXM1104491) + H(+) (MNXM1) = D-glucose 6-phosphate (MNXM1364111) + NAD(+) (MNXM8)
Mass and charge balanced.
Compounds:
- NADH (MNXM10; chebi:57945), C21H27N7O14P2, charge -2, SMILES NC(=O)C1=CN([C@@H]2O[C@H](COP(=O)([O-])OP(=O)([O-])OC[C@H]3O[C@@H](N4C=NC5=C4N=CN=C5N)[C@H](O)[C@@H]3O)[C@@H](O)[C@H]2O)C=CC1
- 6-phospho-D-glucono-1,5-lactone (MNXM1104491; chebi:57955), C6H9O9P, charge -2, SMILES O=C1O[C@H](COP(=O)([O-])[O-])[C@@H](O)[C@H](O)[C@H]1O
- H(+) (MNXM1; mnx:PROTON), H, charge 1, SMILES [H+]
- D-glucose 6-phosphate (MNXM1364111; chebi:61548), C6H11O9P, charge -2, SMILES O=P([O-])([O-])OC[C@H]1OC(O)[C@H](O)[C@@H](O)[C@@H]1O
- NAD(+) (MNXM8; chebi:57540), C21H26N7O14P2, charge -1, SMILES NC(=O)C1=CC=C[N+]([C@@H]2O[C@H](COP(=O)([O-])OP(=O)([O-])OC[C@H]3O[C@@H](N4C=NC5=C4N=CN=C5N)[C@H](O)[C@@H]3O)[C@@H](O)[C@H]2O)=C1

The same reaction in each source database:
- BiGG: 6-phospho-D-glucono-1,5-lactone + H+ + Nicotinamide adenine dinucleotide - reduced = D-Glucose 6-phosphate + Nicotinamide adenine dinucleotide
- KEGG: D-Glucose 6-phosphate + NAD+ <=> D-Glucono-1,5-lactone 6-phosphate + NADH + H+
- MetaCyc: D-glucopyranose 6-phosphate + NAD+ => 6-phospho D-glucono-1,5-lactone + NADH + H+
- Rhea: D-glucose 6-phosphate + NAD(+) = 6-phospho-D-glucono-1,5-lactone + NADH + H(+)
- SABIO-RK: NAD+ + Glucose 6-phosphate = NADH + H+ + 6-Phospho-D-glucono-1,5-lactone
- SABIO-RK: NAD+ + D-Glucose 6-phosphate = NADH + H+ + 6-Phospho-D-glucono-1,5-lactone
- ModelSEED: NAD + D-glucose-6-phosphate = NADH + H+ + 6-phospho-D-glucono-1-5-lactone
- VMH: Nicotinamide adenine dinucleotide + D-Glucose 6-phosphate => h + Nicotinamide adenine dinucleotide - reduced + 6-phospho-D-glucono-1,5-lactone

Names: Glucose-6-phosphate dehydrogenase, endoplasmic reticulum; D-glucose-6-phosphate:NAD+ 1-oxidoreductase; G6PDH1; glucose-6-phosphatedehydrogenase; glucose-6-phosphate dehydrogenase [NAD(P)(+)]; glucose-6-phosphate dehydrogenase (NAD(+)); glucose 1-dehydrogenase [NAD(P)(+)]; glucose-6-phosphate dehydrogenase (NADP(+))
EC numbers: 1.1.1.363 (glucose-6-phosphate dehydrogenase [NAD(P)(+)]); 1.1.1.388 (glucose-6-phosphate dehydrogenase (NAD(+))); 1.1.1.47 (glucose 1-dehydrogenase [NAD(P)(+)]); 1.1.1.49 (glucose-6-phosphate dehydrogenase (NADP(+)))
Source identifiers: BiGG G6PDH1, BiGG G6PDH1er, KEGG R10520, MetaCyc RXN-16652, Rhea 38215, SABIO-RK 7793, SABIO-RK 7796, ModelSEED rxn10902, VMH G6PDH1rer
MetaNetX MNXR153708
